DDX1: innate immunity interactions
Curated in InnateDB. Organism: Homo sapiens.

- APP interacts with DDX1 (physical association). protein array, PMID 21832049
- CTNNB1 physically interacts with DDX1 (physical interaction). coimmunoprecipitation, epithelial cell, colorectal adenocarcinoma cell line, PMID 16230076